EXOSC7: pathway-derived functional interactions
Reactome functional interaction network. Organism: Homo sapiens.

EXOSC7 acts on [catalysis] BMS1, DCAF13, DDX47, DDX49, DDX52, DHX37, EMG1, FBL, FCF1, HEATR1, IMP3, IMP4, KRR1, MPHOSPH10, NOC4L, NOL11, NOL6, NOP14, NOP56, NOP58, PDCD11, PWP2, RCL1, RPS14, RPS2, RPS6, RPS7, RPS9, RRP36, RRP7A, RRP9, SNU13, TBL3, UTP11, UTP14A, UTP15, UTP18, UTP20, UTP25, UTP3, UTP4, UTP6, WDR3, WDR36, WDR43, WDR46, WDR75.
EXOSC7 inhibits (-) and is acted on by [activation, inhibition] ATF4.
EXOSC7 is acted on by [activation, same complex, shared input] MTREX.
EXOSC7 is acted on by [activation, same complex] EXOSC10, EXOSC5.
EXOSC7 is functionally linked, without direction, to [same complex, shared input] DCP1A, DCP2, KHSRP, NCBP1, NCBP2, PABPN1, PAPOLG, PARN, RBM26, RBM27, RBM7, SRRT, TNPO1, XRN1, YTHDC1, YTHDC2, ZC3H18, ZC3H3, ZC3H4, ZCCHC8, ZFC3H1, ZFP36, ZFP36L1.
EXOSC7 is functionally linked, without direction, to [same complex] C1D, DIS3, EXOSC1, EXOSC2, EXOSC3, EXOSC4, EXOSC6, EXOSC8, EXOSC9, HBS1L, MPHOSPH6, SKIC2, SKIC3, SKIC8, TENT4A, TENT4B, ZCCHC7.